Mechanistic dissection of diabetic retinopathy using the protein-metabolite interactome
Mechanistic dissection of diabetic retinopathy using the protein-metabolite interactome. Ambrose Teru Patrick, et al. J Diabetes Metab Disord. 2020 Dec;19(2):829-848. PMC7843730, F5

The control interactome of the retina. Normal eye proteins are presented in the interactome map. Control interactome map was established using PPI software STRING version 11.0 (http://string-db.org/) by adding over 1000 identified eye proteins in the query. The interactome shows direct physical interaction as well as indirect functional association. Physical and functional interactions include high throughput interaction experiment, genomic context, published knowledge in PubMed and MiPs, and conserved co-expression. The control map revealed the following; PI3K-AKT pathway, Wnt pathway, p53 pathway, actin cytoskeletal pathway, VEGF pathway, apoptosis, HIF-1 signaling (Supplement Fig. A and H)

Candidate Homo sapiens genes, from OCR of the figure and alias matching: AN, LAP, NTT, POR, CHAT, CSTA, ADA, GRAP, LYST, WAS, 140821, BOK, SON
Candidate Mus musculus genes, from OCR of the figure and alias matching: sar, Por, Chat, Och, Cor, Caf, Ada, Grap, Lyst, Was, Eo, Ty, 106821731, wam, Bok, Son, Tag, 171545, ap
